P4hb
Organism: Mus musculus
Protein name: Protein disulfide-isomerase

Ligands in cell-cell communication lists:
- Lgals9 (Galectin-9): listed by CellChatDB v2; GALECTIN signalling; secreted signaling; PMID 21670307